MNXR167390: reaction in the MetaNetX namespace

Reaction: decanoyl-CoA (MNXM1092836) + 1-hexadecanoyl-sn-glycero-3-phosphocholine (MNXM1107742) = 1-hexadecanoyl-2-decanoyl-sn-glycero-3-phosphocholine (MNXM146807) + CoA (MNXM727276)
Mass and charge balanced.
Compounds:
- decanoyl-CoA (MNXM1092836; chebi:61430), C31H50N7O17P3S, charge -4, SMILES CCCCCCCCCC(=O)SCCNC(=O)CCNC(=O)[C@H](O)C(C)(C)COP(=O)([O-])OP(=O)([O-])OC[C@H]1O[C@@H](N2C=NC3=C2N=CN=C3N)[C@H](O)[C@@H]1OP(=O)([O-])[O-]
- 1-hexadecanoyl-sn-glycero-3-phosphocholine (MNXM1107742; chebi:72998), C24H50NO7P, charge 0, SMILES CCCCCCCCCCCCCCCC(=O)OC[C@@H](O)COP(=O)([O-])OCC[N+](C)(C)C
- 1-hexadecanoyl-2-decanoyl-sn-glycero-3-phosphocholine (MNXM146807; chebi:75300), C34H68NO8P, charge 0, SMILES CCCCCCCCCCCCCCCC(=O)OC[C@H](COP(=O)([O-])OCC[N+](C)(C)C)OC(=O)CCCCCCCCC
- CoA (MNXM727276; chebi:57287), C21H32N7O16P3S, charge -4, SMILES CC(C)(COP(=O)([O-])OP(=O)([O-])OC[C@H]1O[C@@H](N2C=NC3=C2N=CN=C3N)[C@H](O)[C@@H]1OP(=O)([O-])[O-])[C@@H](O)C(=O)NCCC(=O)NCCS

The same reaction in each source database:
- Rhea 37863: decanoyl-CoA + 1-hexadecanoyl-sn-glycero-3-phosphocholine = 1-hexadecanoyl-2-decanoyl-sn-glycero-3-phosphocholine + CoA
